MNXR148715: (+/-)-6-hydroxy-3-oxo-alpha-ionol:NAD+ 4'-oxidoreductase

Reaction: NADH + H(+) + dehydrovomifoliol = vomifoliol + NAD(+)
Mass and charge balanced.
Compounds:
- NADH (MNXM10; chebi:57945), C21H27N7O14P2, charge -2, SMILES NC(=O)C1=CN([C@@H]2O[C@H](COP(=O)([O-])OP(=O)([O-])OC[C@H]3O[C@@H](N4C=NC5=C4N=CN=C5N)[C@H](O)[C@@H]3O)[C@@H](O)[C@H]2O)C=CC1
- H(+) (MNXM1; mnx:PROTON), H, charge 1, SMILES [H+]
- dehydrovomifoliol (MNXM735075; chebi:18429), C13H18O3, charge 0, SMILES CC(=O)/C=C/C1(O)C(C)=CC(=O)CC1(C)C
- vomifoliol (MNXM735080; chebi:28258), C13H20O3, charge 0, SMILES CC1=CC(=O)CC(C)(C)C1(O)/C=C/C(C)O
- NAD(+) (MNXM8; chebi:57540), C21H26N7O14P2, charge -1, SMILES NC(=O)C1=CC=C[N+]([C@@H]2O[C@H](COP(=O)([O-])OP(=O)([O-])OC[C@H]3O[C@@H](N4C=NC5=C4N=CN=C5N)[C@H](O)[C@@H]3O)[C@@H](O)[C@H]2O)=C1
EC numbers: 1.1.1.221 (vomifoliol dehydrogenase)

The same reaction in each source database:
- ModelSEED rxn03053 ((+/-)-6-hydroxy-3-oxo-alpha-ionol:NAD+ 4'-oxidoreductase): NAD + (+/-)-6-Hydroxy-3-oxo-alpha-ionol = NADH + H+ + (+/-)-6-Hydroxy-3-oxo-alpha-ionone
